Ligand: picrotin
Type: synthetic organic

Targets:
1. glycine receptor α1 subunit [GLRA1] (channel blocker, non-selective; pIC50 5.3; human)
2. glycine receptor α2 subunit [GLRA2] (channel blocker, non-selective; pIC50 4.9; human)
3. glycine receptor α3 subunit [GLRA3] (channel blocker, non-selective; pIC50 5.2; human)
4. glycine receptor β subunit [GLRB] (channel blocker, non-selective; pIC50 4.6; human; when co-expressed with the α3 subunit)
5. glycine receptor β subunit [GLRB] (channel blocker, non-selective; pIC50 4.6; human; when co-expressed with the α1 subunit)